Curated chemical-gene interactions, Comparative Toxicogenomics Database
Organism: Rattus norvegicus

Effects on cell and tissue processes:
- the compound results in increased positive regulation of cell death, in Pituitary Gland, Cell Line, Tumor (PMID 31566444)

Compound: 1-dodecyl-3-methylimidazolium (MeSH C521425)
